Pathway figure: 5-HT stored in platelets or loaded into nerve fibres/cells within the circulation, skin, primary/secondary lymphoid tissues and even possibly the CNS is released on appropriate immune/inflammatory (stress/emotional?) activation
Paper: Close encounters of the monoamine kind: immune cells betray their nervous disposition. Elizabeth J Meredith, et al. Immunology. 2005 Jul;115(3):289-295. PMC1782168, F1
Text mining of the figure suggests these Homo sapiens genes: RHOA, TGM1, RAB4A, SSNA1

Caption: 5-HT stored in platelets or loaded into nerve fibres/cells within the circulation, skin, primary/secondary lymphoid tissues and even possibly the CNS is released on appropriate immune/inflammatory (stress/emotional?) activation. Immune cells exposed to 5-HT flow respond via receptors (up to 14 potentially, majority of which are 7-transmembrane domain (TMD) G-coupled proteins; 5-HT3 is a 4TMD cation ion channel) and/or the serotonin transporter, serotonin transporter (SERT; also a target for the SSRI antidepressants that block 5-HT uptake). Novel SERT-mediated signalling pathway recently described by Walther and colleagues in platelets (15) may also operate in immune cells where direct SERT-driven change has been shown (11, 13): transported 5-HT via transglutaminase (TGase) used to ‘serotonylate’ small GTPases such as RhoA and Rab4, both of which impact lymphocyte (and other immune cell) effector function.
